Reaction: Cytoplasmic O antigen group O:8 partial repeat unit (4) on undecaprenyl diphosphate carrier (MNXM1094346) + CDP-abequose (MNXM736337) = Periplasmic O antigen group O:8 repeat unit on undecaprenyl diphosphate carrier (MNXM1094347) + CDP (MNXM1102191)
Not balanced or not checked.
Compounds:
- Cytoplasmic O antigen group O:8 partial repeat unit (4) on undecaprenyl diphosphate carrier (MNXM1094346; biggM:udcdpgal_a1_3_man_a1_2_man_b1_2_acrmn)
- CDP-abequose (MNXM736337; biggM:cdpabeq)
- Periplasmic O antigen group O:8 repeat unit on undecaprenyl diphosphate carrier (MNXM1094347; biggM:udcdpgal_a1_3_man_a1_2_man_b1_2_acrmn_a1_3_abe)
- CDP (MNXM1102191; chebi:58069), C9H12N3O11P2, charge -3, SMILES NC1=NC(=O)N([C@@H]2O[C@H](COP(=O)([O-])OP(=O)([O-])[O-])[C@@H](O)[C@H]2O)C=C1

The same reaction in each source database:
- BiGG: CDP C9H12N3O11P2 + Periplasmic O antigen group O:8 repeat unit on undecaprenyl diphosphate carrier = CDP-abequose + Cytoplasmic O antigen group O:8 partial repeat unit (4) on undecaprenyl diphosphate carrier

Names: Abequosyltransferase acrmn(a1-3)abe

Source identifiers: BiGG GTRMN13ABE
MetaNetX MNXR157976
